Pathway: Carbohydrate degradation
Organism: Beauveria bassiana (strain ARSEF 2860) (White muscardine disease fungus) (Tritirachium shiotae)

Class: Carbohydrate degradation

Member: Cytosolic neutral trehalase, gene NTH1, UniProt J5K1E2, EC 3.2.1.28
  alpha,alpha-trehalose + H2O = alpha-D-glucose + beta-D-glucose [RHEA:32675] PMID:20630729
  Cofactors: Ca(2+)
  Location: Cytoplasm
  Function: Hydrolyzes intracellular trehalose to glucose.
  Evidence for the pathway: curator inference
